# CKMT2 (creatine kinase, mitochondrial 2)

Organism: Homo sapiens
Source: PhosphoSitePlus regulatory sites

Modified sites with a known effect (3):
- Y159 phosphorylation: QGQFDEHyVLSSRVR | function: enzymatic activity, induced | process: transcription, induced; signaling pathway regulation | note: induces PGC-1a/estrogen-related receptor-a pathway | PMID 34095014
- Y255 phosphorylation: ARGIWHNyDKTFLIW | domain ATP-gua_Ptrans | function: enzymatic activity, induced | process: transcription, induced; signaling pathway regulation | note: induces PGC-1a/estrogen-related receptor-a pathway | PMID 34095014
- Y368 phosphorylation: TAAVADVyDISNIDR | domain ATP-gua_Ptrans | function: enzymatic activity, induced | process: transcription, induced; signaling pathway regulation | note: induces PGC-1a/estrogen-related receptor-a pathway | PMID 34095014

Protein type: Amino Acid Metabolism - arginine and proline; EC 2.7.3.2; Kinase, other; Mitochondrial
UniProt: P17540
